DNA sensors and related signaling pathway
Innate Sensing of DNA Virus Genomes. Zhe Ma, et al. Annu Rev Virol. 2018 Sep 29;5(1):341-362. PMC6443256, Figure 1

DNA sensors and related signaling pathway. TLR9 recognizes CpG DNA in the endosome and recruits MyD88 to activate IRF7 and NF-κB, leading to induction of type I interferons (IFNs) and inflammatory cytokines. AT-rich double-stranded DNA (dsDNA) is transcribed by RNA Pol III into 5ʹ-triphosphate double-stranded RNA (5ʹ-ppp-dsRNA), which in turn activates the RIG-I–MAVS pathway. DNA from viruses or bacteria could be detected by cGAS and potentially also by other putative DNA sensors, which are all proposed to activate the endoplasmic reticulum–resident adaptor protein STING. STING translocates from the endoplasmic reticulum to the Golgi to activate TBK1-IRF3 and NF-κB, resulting in robust type I IFN induction and inflammatory cytokine production. Detection of DNA by IFI16 and AIM2 in the nucleus and cytoplasm, respectively, activates the inflammasome via recruitment of ASC and caspase-1, leading to proteolytic cleavage of pro-IL1β and pro-IL18.

Text mining of the figure suggests these Homo sapiens genes: CGAS, DDX41, MRE11, DHX36, DHX9, AIM2, MAVS, TBK1, IL1B, IL18, IFI16, IRF3, IRF7, TLR9, MYD88
